Operon: ryfA-timP
Species: Escherichia coli K-12 MG1655
Database: RegulonDB 14.5
Location: 2653855-2654158, forward strand
Promoter sequences: the transcription start is the capital letter

Genes in order:
1. ryfA (b4440): small regulatory RNA RyfA
2. timP (b4812): putative toxic protein TimP

Transcription units:
- ryfA, timP. Weak evidence.
